Hydroxycholesterols
Homo sapiens, Comparative Toxicogenomics Database, MeSH D006888

Interactions in context:
- SLCO1B1 SNP results in increased abundance of Hydroxycholesterols analog (PMID 22022402)
